NDUFA4: innate immunity interactions
Curated in InnateDB. Organism: Homo sapiens.

ADRB2 physically associates with NDUFA4 (physical association). coimmunoprecipitation, epithelial cell, embryonic kidney cell line, PMID 23798571
BMI1 physically associates with NDUFA4 (physical association). coimmunoprecipitation, epithelial cell, prostate gland, PMID 24457600
RNF2 (RING1B) physically associates with NDUFA4 (physical association). coimmunoprecipitation, epithelial cell, prostate gland, PMID 24457600